Curated chemical-gene interactions, Comparative Toxicogenomics Database
Organism: Mustela putorius furo

Interactions in context:
- the compound results in increased activity of [CHRNA3 protein binds to CHRNB2 protein alternative form] (PMID 16569710)
- the compound results in increased activity of [CHRNA4 protein alternative form binds to CHRNB2 protein alternative form] (PMID 16569710)
- the compound results in increased activity of [CHRNA4 protein binds to CHRNB2 protein] (PMID 16569710)
- the compound results in increased activity of [CHRNA4 protein binds to CHRNB2 protein alternative form] (PMID 16569710)
- Estradiol affects the reaction [the compound results in increased activity of [CHRNA4 protein binds to CHRNB2 protein]] (PMID 16569710)
- Estradiol promotes the reaction [the compound results in increased activity of [CHRNA4 protein alternative form binds to CHRNB2 protein alternative form]] (PMID 16569710)

Compound: Acetylcholine (MeSH D000109)
